# 4,4'-diapolycopene-4,4'-dial,donor:oxygen oxidoreductase (4,4'-diapolycopene-4,4'-dioate-forming)
KEGG reaction R11914

Equation
4,4'-Diapolycopenedial + 2 H2O + 2 Acceptor <=> 4,4'-Diapolycopene-4,4'-dioate + 2 Reduced acceptor

Compounds
- H2O (C00001, H2O)
- Acceptor (C00028)
- Reduced acceptor (C00030)
- 4,4'-Diapolycopenedial (C19798, C30H36O2)
- 4,4'-Diapolycopene-4,4'-dioate (C21770, C30H36O4)

Pathways
- Carotenoid biosynthesis (map00906)
- Biosynthesis of secondary metabolites (map01110)

Enzymes
- 4,4'-diapolycopenoate synthase (EC 1.2.99.10)

Orthologs
- 4,4'-diapolycopenoate synthase (ald, crtNc, K22445)
- 4,4'-diapolycopenoate synthase / 4,4'-diaponeurosporenal dehydrogenase (crtNc, aldH, K25072)

Cross-references
- RHEA: 42383
